KDM2A
Organism: Homo sapiens
Modification: demethylation
Protein name: Lysine-specific demethylase 2A

Substrates and sites (the sources may list a subunit or partner of the modifying enzyme):
RELA: Lys218 [SIGNOR; PMID 20080798]